FAM98B: innate immunity interactions
Curated in InnateDB. Organism: Homo sapiens.

BMI1 physically associates with FAM98B (physical association). coimmunoprecipitation, epithelial cell, prostate gland, PMID 24457600